Reaction: 4-(beta-D-ribofuranosyl)aminobenzene 5'-phosphate (MNXM114455) + (7,8-dihydropterin-6-yl)methyl diphosphate (MNXM727068) = diphosphate (MNXM11) + N-[(7,8-dihydropterin-6-yl)methyl]-4-(beta-D-ribofuranosyl)aniline 5'-phosphate (MNXM128396)
Mass and charge balanced.
Compounds:
- 4-(beta-D-ribofuranosyl)aminobenzene 5'-phosphate (MNXM114455; chebi:72778), C11H14NO7P, charge -2, SMILES NC1=CC=C([C@@H]2O[C@H](COP(=O)([O-])[O-])[C@@H](O)[C@H]2O)C=C1
- (7,8-dihydropterin-6-yl)methyl diphosphate (MNXM727068; chebi:72950), C7H8N5O8P2, charge -3, SMILES NC1=NC2=C(N=C(COP(=O)([O-])OP(=O)([O-])[O-])CN2)C(=O)N1
- diphosphate (MNXM11; chebi:33019), HO7P2, charge -3, SMILES [H]OP(=O)([O-])OP(=O)([O-])[O-]
- N-[(7,8-dihydropterin-6-yl)methyl]-4-(beta-D-ribofuranosyl)aniline 5'-phosphate (MNXM128396; chebi:72951), C18H21N6O8P, charge -2, SMILES NC1=NC2=C(N=C(CNC3=CC=C([C@@H]4O[C@H](COP(=O)([O-])[O-])[C@@H](O)[C@H]4O)C=C3)CN2)C(=O)N1

The same reaction in each source database:
- KEGG: 6-Hydroxymethyl-7,8-dihydropterin diphosphate + 4-(beta-D-Ribofuranosyl)aniline 5'-phosphate <=> N-[(7,8-Dihydropterin-6-yl)methyl]-4-(beta-D-ribofuranosyl)aniline 5'-phosphate + Diphosphate
- MetaCyc: 4-(beta-D-ribofuranosyl)aminobenzene-5'-phosphate + (7,8-dihydropterin-6-yl)methyl diphosphate => 7,8-dihydropterin-6-ylmethyl-4-(beta-D-ribofuranosyl)aminobenzene 5'-phosphate + diphosphate
- Rhea: 4-(beta-D-ribofuranosyl)aminobenzene 5'-phosphate + (7,8-dihydropterin-6-yl)methyl diphosphate = N-[(7,8-dihydropterin-6-yl)methyl]-4-(beta-D-ribofuranosyl)aniline 5'-phosphate + diphosphate
- ModelSEED: 2-Amino-4-hydroxy-6-hydroxymethyl-7-8-dihydropteridinediphosphate + 4-(beta-D-ribofuranosyl)aminobenzene-5'-phosphate = PPi + 7,8-H2pterin-6-yl-methyl-4-(beta-D-ribofuranosyl)aminobenzene 5'-phosphate

Names: (7,8-dihydropterin-6-yl)methyl-diphosphate:4-(beta-D-ribofuranosyl)aniline-5'-phosphate 6-hydroxymethyl-7,8-dihydropterintransferase; RXN-10009.c; (7,8-dihydropterin-6-yl)methyl diphosphate:4-(beta-D-ribofuranosyl)aniline 5'-phosphate 6-hydroxymethyl-7,8-dihydropterintransferase; 7,8-dihydropterin-6-yl-methyl-4-(beta-D-ribofuranosyl)aminobenzene 5'-phosphate synthase
EC numbers: 2.5.1.105 (7,8-dihydropterin-6-yl-methyl-4-(beta-D-ribofuranosyl)aminobenzene 5'-phosphate synthase)
Source identifiers: KEGG R10339, MetaCyc RXN-10009, Rhea 35951, ModelSEED rxn20800
MetaNetX MNXR113695
